Organism: Pseudomonas aeruginosa PAO1
Source: PAMDB

Proteins
Pyrroline-5-carboxylate reductase (proC, PA0393); Acetylornithine/succinyldiaminopimelate aminotransferase (argD, PA0895)

Metabolites
Hydrogen ion; Water; Urea; L-Proline; alpha-Ketoglutarate; L-glutamate; L-ornithine; (S)-1-pyrroline-5-carboxylate; L-arginine; L-Glutamic-gamma-semialdehyde

Pathway: L-arginine degradation VI (arginase 2 pathway) (ARG-PRO-PWY)